# Agyria
Organism: Homo sapiens
Source: DisGeNet, disease

Members (4):
- LAMB1, NDE1, PAFAH1B1, TMTC3